Caption: Schematic of the mechanism by which involvement of cav-1 and caveolae in CM-induced beta cell apoptosis in pancreatic beta-cells. Cytokine mixture treatment into beta cells inhibited insulin secretion and induced apoptosis. Cytokine mixture treatment increased caveolae structure as well as cav-1 expression and cytokine receptors (TNFR1 and IL1-R1) were recruited into caveolae. Therefore, activation of NF-kB signaling pathway increased the expression level of inflammatory response genes, which leads to beta cell apoptosis.
Paper: Upregulation of caveolin-1 and its colocalization with cytokine receptors contributes to beta cell apoptosis. Gong Deuk Bae, et al. Sci Rep. 2019;9:16785. PMC6856349, F6
Pathway figure: Schematic of the mechanism by which involvement of cav-1 and caveolae in CM-induced beta cell apoptosis in pancreatic beta-cells
